Polythiazide (JAN/USAN/INN)
KEGG drug D00657
Also called: Renese (TN)

[Properties]
Formula: C11H13ClF3N3O4S3
Exact mass: 438.9709
Mol weight: 439.89

[Efficacy]
Antihypertensive, Diuretic, Na+-Cl- symport inhibitor

[Targets]
SLC12A3 (TSC)

[Class]
Cardiovascular agent
DG03231  Antihypertensive
DG01749  Thiazide diuretic
DG01690  Sulfonamide diuretic
DG01749  Thiazide diuretic

[Classification]
Anatomical Therapeutic Chemical (ATC) classification > C CARDIOVASCULAR SYSTEM > C03 DIURETICS > C03A LOW-CEILING DIURETICS, THIAZIDES > C03AA Thiazides, plain > C03AA05 Polythiazide
Drug groups > Cardiovascular agent > DG03231  Antihypertensive > DG01749  Thiazide diuretic
Drug groups > Cardiovascular agent > DG01690  Sulfonamide diuretic > DG01749  Thiazide diuretic
Target-based classification of drugs > Transporters > Solute carrier family > SLC12 > SLC12A3 (TSC)

[Comment]
Thiazides
Same as: C07766
ATC code: C03AA05

[Cross-references]
CAS: 346-18-9
PubChem: 7847723
ChEBI: 8327
LigandBox: D00657
NIKKAJI: J2.035D
